Hoxb2 (MGI:MGI:96183)
Organism: Mus musculus
Type: Gene Ontology causal activity model

Annotated activities:
- Hoxb2 acts causally upstream of or within skeletal system morphogenesis [genetic interaction: PMID 9012503]
- Hoxb2 acts causally upstream of or within anterior/posterior pattern specification (occurs in C2 vertebra) [mutant phenotype: PMID 9012503]
- Hoxb2 acts causally upstream of or within dorsal/ventral pattern formation (occurs in rhombomere 3) [genetic interaction: PMID 10230789]
- Hoxb2 acts causally upstream of or within morphogenesis of an epithelial sheet [genetic interaction: PMID 11518511]
- Hoxb2 acts causally upstream of or within embryonic skeletal system morphogenesis [genetic interaction: PMID 10885747]
- Hoxb2 acts causally upstream of or within neural nucleus development (results in development of facial nucleus) [mutant phenotype: PMID 9012503]
- Hoxb2 acts causally upstream of or within dorsal/ventral pattern formation (occurs in rhombomere 4) [genetic interaction: PMID 10230789]
- Hoxb2 acts causally upstream of or within rhombomere 4 development (results in development of rhombomere 4) [genetic interaction: PMID 10230789]
- Hoxb2 acts causally upstream of or within anterior/posterior pattern specification (occurs in C1 vertebra) [mutant phenotype: PMID 9012503]
- Hoxb2 acts causally upstream of or within rhombomere 3 development (results in development of rhombomere 3) [genetic interaction: PMID 10230789]
- Hoxb2 acts causally upstream of or within facial nerve structural organization [mutant phenotype: PMID 9012503]
- Hoxb2 acts causally upstream of or within anterior/posterior pattern specification (occurs in vertebral column) [genetic interaction: PMID 10885747]
- Hoxb2 acts causally upstream of or within rhombomere 4 development (results in development of rhombomere 3) [genetic interaction: PMID 10230789]